Relations of Homo sapiens SAXO5 in Comparative Toxicogenomics Database, through Pathway Commons

SAXO5 is affected by 4,4'-sulfonyldiphenol [PMID 31601247]; BKM120 [PMID 36139627]; benzo[a]pyrene [PMID 27901495]; niclosamide [PMID 36318118]; sotorasib [PMID 36139627]; trametinib [PMID 36139627].